MNXR153562: Ferrichrome reductase

Reaction: 2 deferrichrome + FMN + 2 Fe(2+) = FMNH2 + 6 H(+) + 2 Ferrichrome
Mass and charge balanced.
Compounds:
- deferrichrome (MNXM1107427; chebi:90132), C27H45N9O12, charge 0, SMILES CC(=O)N(O)CCC[C@@H]1NC(=O)CNC(=O)CNC(=O)CNC(=O)[C@H](CCCN(O)C(C)=O)NC(=O)[C@H](CCCN(O)C(C)=O)NC1=O
- FMN (MNXM1364147; chebi:17621), C17H21N4O9P, charge 0, SMILES CC1=C(C)C=C2C(=C1)N=C1C(=O)NC(=O)N=C1N2C[C@H](O)[C@H](O)[C@H](O)COP(=O)(O)O
- Fe(2+) (MNXM1370983; chebi:29033), Fe, charge 2, SMILES [Fe+2]
- FMNH2 (MNXM1107623; chebi:57618), C17H21N4O9P, charge -2, SMILES CC1=C(C)C=C2C(=C1)NC1=C(NC(=O)NC1=O)N2C[C@H](O)[C@H](O)[C@H](O)COP(=O)([O-])[O-]
- H(+) (MNXM1; mnx:PROTON), H, charge 1, SMILES [H+]
- Ferrichrome (MNXM733434; biggM:fecrm), C27H42FeN9O12, charge 0, SMILES CC1=[O+][Fe-3]2345ON1CCC[C@@H]1NC(=O)CNC(=O)CNC(=O)CNC(=O)[C@H](CCCN(O2)C(C)=[O+]3)NC(=O)[C@H](CCCN(O4)C(C)=[O+]5)NC1=O

The same reaction in each source database:
- BiGG FECRMR2 (Ferrichrome reductase): 2 Fe2+ mitochondria + 2 Ferrichrome minus Fe(III) + FMN C17H19N4O9P + 2 H+ = 2 Ferrichrome + Reduced FMN
